TRMT44 (Homo sapiens): relations recorded in Comparative Toxicogenomics Database
Gene-to-gene relations here were derived automatically, often by joining two papers through a shared chemical. They need not mean that one gene acts on the other.

TRMT44 has its expression controlled by IFNA1 [PMID 20370541]; IFNA13 [PMID 20370541].
TRMT44 is affected by N(alpha)-methyl-L-tryptophan [PMID 31054353]; aflatoxin B1 [PMID 27153756]; aristolochic acid A [PMID 33212167]; benzo[a]pyrene [PMID 27901495]; cisplatin [PMID 20540955]; clothianidin [PMID 31626844]; copper(II) sulfate [PMID 19549813]; cylindrospermopsin [PMID 24921660]; fonofos [PMID 22847954]; leflunomide [PMID 28988120]; parathion [PMID 22847954]; sunitinib [PMID 31533062]; terbufos [PMID 22847954]; valproic acid [PMID 29154799]; zidovudine [PMID 20370541].